SynGO synapse annotation of Synpo
GO-CAM causal activity model. Organism: Rattus norvegicus.
Rationale: Figure 6 c-e: Immunogold localization of synaptopdin to the spine apparatus of synapses in the in stratum radiatum of the hippocampal CA3 region Figs. 5-9. Localization of the immunoperoxidase reaction product at spine apparatuses of various hippocampal synapses.. Experimental description: Twelve adult male Sprague-Dawley rats (250-350 g; Charles River, Sulzfeld, Germany) housed under standard laboratory conditions were used in this study.

Annotated activities:
1. activity of Synpo [electron microscopy, immunodetection assay: PMID 10701442]
   occurs in: spine apparatus (part of glutamatergic synapse (part of hippocampal formation)) [PMID 10701442]

Gene products: Synpo